DLG1 (Homo sapiens): relations recorded in Comparative Toxicogenomics Database
This database curates links between chemicals and genes. Its gene-to-gene pairs are inferred by rule, often only because both genes are linked to the same chemical, so the cited papers may not show a direct effect.

DLG1 has its expression controlled by BACH1 [PMID 36096218]; INS [PMID 28628672]; NOG [PMID 27188386].
DLG1 has its state changed by AQP7 [PMID 11972053, 32406909]; AQP9 [PMID 11972053, 19341753, 32406909]; AS3MT [PMID 28537708, 32406909]; CTSL [PMID 23968587, 32406909]; GSTO1 [PMID 16930657, 32406909]; PNP [PMID 12928150, 19248796, 32406909]; SLCO1B1 [PMID 16479312, 32406909].
DLG1 is affected by (-)-epigallocatechin 3-gallate [PMID 22079256]; 2,3,7,8-tetrachlorodibenzodioxine [PMID 15034205, 20106945, 21632981]; 2,4-dibromophenyl 2,4,6-tribromophenyl ether [PMID 31675489]; 3,3',5,5'-tetrabromobisphenol A [PMID 31675489]; 3-isobutyl-1-methyl-7H-xanthine [PMID 28628672]; FR900359 [PMID 37730182]; N(alpha)-methyl-L-tryptophan [PMID 31054353]; Rosiglitazone [PMID 20847119]; Selenium [PMID 19244175]; all-trans-retinoic acid [PMID 33167477]; aristolochic acid A [PMID 33212167]; arsenite(3-) [PMID 32406909]; benzo[a]pyrene [PMID 20064835, 27901495]; benzo[a]pyrene diol epoxide I [PMID 19150397]; bisphenol A [PMID 31675489]; bisphenol F [PMID 28628672]; caffeine [PMID 35688186]; cobalt dichloride [PMID 17553155, 19320972]; coumarin [PMID 35688186]; cyclosporin A [PMID 25562108]; decabromodiphenyl ether [PMID 31675489]; dexamethasone [PMID 28628672]; dorsomorphin [PMID 27188386]; doxorubicin [PMID 29803840]; formaldehyde [PMID 20655997].
DLG1 is affected by geldanamycin [PMID 26705709]; hemin [PMID 36096218]; hydrogen peroxide [PMID 18951874]; indometacin [PMID 28628672]; irinotecan [PMID 18927307]; ivermectin [PMID 32959892]; lead(0) [PMID 36096218]; methyl methanesulfonate [PMID 23649840]; methylmercury chloride [PMID 26272509]; p-chloromercuribenzoic acid [PMID 26272509, 27188386]; paracetamol [PMID 21420995]; perfluorooctane-1-sulfonic acid [PMID 27153767]; pioglitazone [PMID 20847119]; potassium chromate [PMID 22079256]; quercetin [PMID 21632981]; sodium arsenite [PMID 28595984, 34032870]; tert-butyl hydroperoxide [PMID 20847119]; theophylline [PMID 18951874]; thimerosal [PMID 27188386]; trichostatin A [PMID 24935251, 26272509]; troglitazone [PMID 20847119]; valproic acid [PMID 23179753, 24935251, 27188386]; vorinostat [PMID 27188386]; zoledronic acid [PMID 20977926].
DLG1 is in a complex with G3BP1.